# O1a-O2a:*-C1a:C8y-C8y; O1a-O2a:*-C1a:C8y-C8y; O1a-O2a:*-C1a:C8y-C8y
KEGG reaction class RC02394 (atom-type changes at the reaction centre, the different atoms and the matched atoms)

## Substrate-product pairs
  Tricetin / 3',4',5'-O-Trimethyltricetin
  N1,N5,N10-Tricaffeoyl spermidine / N1,N5,N10-Triferuloyl spermidine
  3,6,7,8-Tetrahydroxy-2-naphthoate / 3-Hydroxy-6,7,8-trimethoxy-2-naphthoate

## Reactions
  N1,N5,N10-Tricaffeoyl spermidine <=> N1,N5,N10-Triferuloyl spermidine (R08985)
  3 S-Adenosyl-L-methionine + Tricetin <=> 3 S-Adenosyl-L-homocysteine + 3',4',5'-O-Trimethyltricetin (R09679)
  3,6,7,8-Tetrahydroxy-2-naphthoate <=> 3-Hydroxy-6,7,8-trimethoxy-2-naphthoate (R11388)

## Pathways
  Phenylpropanoid biosynthesis (rn00940)
  Biosynthesis of enediyne antibiotics (rn01059)
  Metabolic pathways (rn01100)
  Biosynthesis of secondary metabolites (rn01110)

## Orthologs
  O-methyltransferase [EC:2.1.1.-] (K21223)
